# parathyroid hormone receptor 1
KEGG ortholog K04585
Symbol: PTH1R, PTHR1

[Pathways]
* Neuroactive ligand-receptor interaction (map04080)
* Hormone signaling (map04081)
* Parathyroid hormone synthesis, secretion and action (map04928)
* Endocrine and other factor-regulated calcium reabsorption (map04961)

[Diseases]
* Metaphyseal dysplasias (H00479)
* Eiken dysplasia (H00495)
* Blomstrand syndrome (H00508)
* Primary failure of tooth eruption (H00680)

[Functional classification]
* KEGG Orthology (KO) > Brite Hierarchies > Protein families: signaling and cellular processes > G protein-coupled receptors
* G protein-coupled receptors > Secretin receptor family > Calcium-regulating peptide > Parathyroid hormone

[Genes in model organisms]
* Homo sapiens (human): PTH1R
* Mus musculus (house mouse): Pth1r
* Rattus norvegicus (rat): Pth1r
* Danio rerio (zebrafish): pth1r, pth3r

[Cross-references]
* GO: 0004991
* TC: 9.A.14.4.11

[References]
* Schipani E et al. Identical complementary deoxyribonucleic acids encode a human renal and bone parathyroid hormone (PTH)/PTH-related peptide receptor. Endocrinology 132:2157-65 (1993) PMID:8386612
